defaultID (GINsim logical model, repository GuptaShan/The-Multifaceted-Roles-of-ATM-in-DDR)


Species
- DDR: levels 0-1. DDR is an input node marked with an auto-regulation.
- ATM: levels 0-1
- p53: levels 0-1
- Mdm2: levels 0-1
- miR_34a: levels 0-1
- miR_200: levels 0-1
- Snail1: levels 0-1
- ZEB1: levels 0-1
- VIM: levels 0-1
- CDH1: levels 0-1
- PTEN: levels 0-1
- Casp: levels 0-1
- AKT: levels 0-1
- BAX: levels 0-1
- Bcl2: levels 0-1
- SOX2: levels 0-1
- PROLIFERATION: levels 0-1
- STEMNESS: levels 0-1
- EMT: levels 0-1
- DRUG_RESISTANCE: levels 0-1
- DRUG_SENSITIVITY: levels 0-1
- APOPTOSIS: levels 0-1

Logical rules
- DDR: level 1 if active inputs are exactly {DDR}; otherwise 0
   inputs: DDR (activates)
- ATM: level 1 if active inputs are exactly {DDR}; otherwise 0
   inputs: DDR (activates)
- p53: level 1 if active inputs are exactly {ATM}; otherwise 0
   inputs: ATM (activates), Mdm2 (inhibits)
- Mdm2: level 1 if active inputs are exactly {AKT}; level 1 if active inputs are exactly {PTEN, AKT}; level 1 if active inputs are exactly {p53, AKT}; level 1 if active inputs are exactly {p53, PTEN, AKT}; level 1 if active inputs are exactly {ATM, AKT}; level 1 if active inputs are exactly {ATM, p53, AKT}; level 1 if active inputs are exactly {ATM, p53, PTEN, AKT}; otherwise 0
   inputs: ATM (inhibits), p53 (activates), PTEN (inhibits), AKT (activates)
- miR_34a: level 1 if active inputs are exactly {p53}; otherwise 0
   inputs: p53 (activates), Snail1 (inhibits), ZEB1 (inhibits)
- miR_200: level 1 if active inputs are exactly {p53}; otherwise 0
   inputs: p53 (activates), Snail1 (inhibits), ZEB1 (inhibits)
- Snail1: level 1 if active inputs are exactly {ATM}; otherwise 0
   inputs: ATM (activates), miR_34a (inhibits), miR_200 (inhibits)
- ZEB1: level 1 if active inputs are exactly {Snail1}; level 1 if active inputs are exactly {miR_200, Snail1}; level 1 if active inputs are exactly {miR_34a, Snail1}; level 1 if active inputs are exactly {miR_34a, miR_200, Snail1}; level 1 if active inputs are exactly {ATM}; level 1 if active inputs are exactly {ATM, Snail1}; level 1 if active inputs are exactly {ATM, miR_200, Snail1}; level 1 if active inputs are exactly {ATM, miR_34a, Snail1}; level 1 if active inputs are exactly {ATM, miR_34a, miR_200, Snail1}; otherwise 0
   inputs: ATM (activates), miR_34a (inhibits), miR_200 (inhibits), Snail1 (activates)
- VIM: level 1 if active inputs are exactly {Snail1, ZEB1}; otherwise 0
   inputs: Snail1 (activates), ZEB1 (activates)
- CDH1: level 1 if active inputs are exactly {}; otherwise 0
   inputs: ZEB1 (inhibits)
- PTEN: level 1 if active inputs are exactly {p53}; level 1 if active inputs are exactly {ATM}; level 1 if active inputs are exactly {ATM, p53}; otherwise 0
   inputs: ATM (activates), p53 (activates), Snail1 (inhibits)
- Casp: level 1 if active inputs are exactly {BAX}; otherwise 0
   inputs: BAX (activates)
- AKT: level 1 if active inputs are exactly {}; otherwise 0
   inputs: PTEN (inhibits)
- BAX: level 1 if active inputs are exactly {p53}; otherwise 0
   inputs: p53 (activates), Bcl2 (inhibits)
- Bcl2: level 1 if active inputs are exactly {}; level 1 if active inputs are exactly {SOX2}; level 1 if active inputs are exactly {miR_200, SOX2}; level 1 if active inputs are exactly {miR_34a, SOX2}; level 1 if active inputs are exactly {miR_34a, miR_200, SOX2}; otherwise 0
   inputs: miR_34a (inhibits), miR_200 (inhibits), SOX2 (activates)
- SOX2: level 1 if active inputs are exactly {ZEB1, AKT}; otherwise 0
   inputs: miR_34a (inhibits), miR_200 (inhibits), ZEB1 (activates), AKT (activates)
- PROLIFERATION: level 1 if active inputs are exactly {Mdm2}; otherwise 0
   inputs: Mdm2 (activates)
- STEMNESS: level 1 if active inputs are exactly {SOX2}; otherwise 0
   inputs: SOX2 (activates)
- EMT: level 1 if active inputs are exactly {}; level 1 if active inputs are exactly {VIM}; level 1 if active inputs are exactly {VIM, CDH1}; otherwise 0
   inputs: VIM (activates), CDH1 (inhibits)
- DRUG_RESISTANCE: level 1 if active inputs are exactly {}; otherwise 0
   inputs: APOPTOSIS (inhibits)
- DRUG_SENSITIVITY: level 1 if active inputs are exactly {}; otherwise 0
   inputs: PROLIFERATION (inhibits), STEMNESS (inhibits), EMT (inhibits)
- APOPTOSIS: level 1 if active inputs are exactly {Casp}; otherwise 0
   inputs: Casp (activates)